Regulon: Glycine regulon
Species: Burkholderia mallei ATCC 23344
Database: RegPrecise 3
Biological process: Glycine metabolism
Effector: Glycine
Regulator family: RF00504
Regulog: Glycine - Burkholderia
Regulator type: RNA regulatory element
Size: 5 genes in 1 operons
Method: comparative genomics reconstruction; positions are relative to the first gene's start codon

Regulated operons:
Operon gcvT-gcvH-gcvP-BMA2992-sdaA
  Element: TCCGCACGCGTCGGG... at -377 (score 37.5); TTTTTCGCACTCTGG... at -235 (score 29.8)
  gcvT (BMA2994.1): Aminomethyltransferase (glycine cleavage system T protein) (EC 2.1.2.10)
  gcvH (BMA2994): Glycine cleavage system H protein
  gcvP (BMA2993): Glycine dehydrogenase [decarboxylating] (glycine cleavage system P protein) (EC 1.4.4.2)
  BMA2992: hypothetical protein
  sdaA (BMA2991): L-serine dehydratase (EC 4.3.1.17)
